Aflatoxin biosynthesis

29 reactions in ModelSEED biochemistry, ordered through shared intermediates.

1. Acetyl-CoA:carbon-dioxide ligase (ADP-forming) (rxn00533): ATP + Acetyl-CoA + H2CO3 <=> ADP + Phosphate + H+ + Malonyl-CoA. EC 6.4.1.2; dG'0 -2.0 +/- 0.4 kcal/mol (eQuilibrator)
2. S-Adenosyl-L-methionine:6-demethylsterigmatocystin 6-O-methyltransferase (rxn02232): S-Adenosyl-L-methionine + 6-Demethylsterigmatocystin <=> S-Adenosyl-homocysteine + H+ + Sterigmatocystin. EC 2.1.1.109
3. S-adenosyl-L-methionine:sterigmatocystin 8-O-methyltransferase (rxn02231): S-Adenosyl-L-methionine + Sterigmatocystin <=> S-Adenosyl-homocysteine + H+ + O-Methylsterigmatocystin. EC 2.1.1.110
4. RXN-9497.c (rxn25625): 2 NADPH + 2 O2 + 2 H+ + O-Methylsterigmatocystin => H2O + 2 NADP + CO2 + Methanol + Aflatoxin B1. EC 1.14.13.175
5. RXN-9496.c (rxn25624): 6-Demethylsterigmatocystin => anthra[2,3-b]furo[3,2-d]furan-5,10-dione, 3a,12a-dihydro-4,6,8-trihydroxy-, (3aS-cis)-
6. RXN-9499.c (rxn25628): dihydrodemethylsterigmatocystin => Versicolorin C
7. unnamed reaction (rxn40270): NADPH + O2 + H+ + Versicolorin C => 2 H2O + NADP + anthra[2,3-b]furo[3,2-d]furan-5,10-dione, 3a,12a-dihydro-4,6,8-trihydroxy-, (3aS-cis)-
8. RXN-9500.c (rxn25631): S-Adenosyl-L-methionine + dihydrodemethylsterigmatocystin <=> S-Adenosyl-homocysteine + H+ + dihydrosterigmatocystin. EC 2.1.1.109
9. S-adenosyl-L-methionine:dihydrosterigmatocystin 8-O-methyltransferase (rxn40144): S-Adenosyl-L-methionine + dihydrosterigmatocystin <=> S-Adenosyl-homocysteine + H+ + Dihydromethylsterigmatocystin
10. 8-O-methyldihydrosterigmatocystin,NADPH:O2 oxidoreductase (aflatoxin-B forming) (rxn40152): 2 NADPH + 2 O2 + 2 H+ + Dihydromethylsterigmatocystin => H2O + 2 NADP + CO2 + Methanol + Aflatoxin B2
11. versicolorone:NADP+ oxidoreductase (rxn39957): NADP + Versicolorone <=> NADPH + 1'-Hydroxyversicolorone. EC 1.1.1.353
12. unnamed reaction (rxn40268): NADPH + O2 + H+ + 1'-Hydroxyversicolorone => H2O + NADP + Versiconal hemiacetal acetate
13. versiconal-hemiacetal-acetate O-acetylhydrolase (rxn40210): H2O + Versiconal hemiacetal acetate => Acetate + H+ + Versiconal. dG'0 -7.3 +/- 0.6 kcal/mol (eQuilibrator)
14. versiconal hydro-lyase (versicolorin-B forming) (rxn40211): Versiconal => H2O + Versicolorin C. EC 4.2.1.143
15. malonyl-CoA:hexanoate malonyltransferase (norsolorinic acid anthrone-forming) (rxn40096): 7 H+ + 7 Malonyl-CoA + Hexanoyl-ACP <=> 2 H2O + 7 CoA + 7 CO2 + ACP + norsolorinate anthrone. EC 2.3.1.221
16. norsolorinate anthrone oxidase (rxn22001): O2 + norsolorinate anthrone => H2O + hexanoyl-1,3,6,8-tetrahydroxy-anthraquinone. EC 1.13.12.20
17. RXN-9480.c.metaexp.NADP_NADPH (rxn37421): NADPH + 2 H+ + hexanoyl-1,3,6,8-tetrahydroxy-anthraquinone <=> NADP + (1'S)-averantin. EC 1.1.1.349
18. RXN-9481.c (rxn25605): NADPH + O2 + H+ + (1'S)-averantin => H2O + NADP + (1'S,5'S)-hydroxyaverantin. EC 1.14.13.174
19. RXN-9483.c (rxn25609): NAD + (1'S,5'S)-hydroxyaverantin <=> NADH + H+ + 5'-ketoaverantin. EC 1.1.1.352; dG'0 6.4 +/- 0.3 kcal/mol (eQuilibrator)
20. RXN-9485.c (rxn25611): 5'-ketoaverantin <=> H2O + (1'S,5'S)-averufin. EC 4.2.1.142
21. unnamed reaction (rxn40267): NADPH + O2 + H+ + (1'S,5'S)-averufin => H2O + NADP + 1'-Hydroxyversicolorone
22. unnamed reaction (rxn40269): NADPH + O2 + H+ + Versicolorone => H2O + NADP + Versiconol acetate
23. versiconol acetate O-acetylhydrolase (rxn40207): H2O + Versiconol acetate <=> Acetate + Versiconol. EC 3.1.1.94
24. versiconol:NADP+ oxidoreductase (rxn40209): NADP + Versiconol <=> NADPH + H+ + Versiconal
25. RXN-9498.c (rxn25627): O-Methylsterigmatocystin => Aflatoxin G1
26. (1'S,5'R)-hydroxyaverantin:NAD+ oxidoreductase (rxn40145): NAD + (1'S,5'R)-5'-Hydroxyaverantin <=> NADH + H+ + 5'-ketoaverantin. dG'0 6.4 +/- 0.3 kcal/mol (eQuilibrator)
27. (1'S)-averantin,NADPH:O2 oxidoreductase (5'-hydroxylating) (rxn40151): NADPH + O2 + H+ + (1'S)-averantin => H2O + NADP + (1'S,5'R)-5'-Hydroxyaverantin
28. versiconol-acetate:NADP+ oxidoreductase (rxn40208): NADP + Versiconol acetate <=> NADPH + Versiconal hemiacetal acetate
29. unnamed reaction (rxn40271): Dihydromethylsterigmatocystin => Aflatoxin G2